# BOLA2-GLRX3 iron-sulfur cluster assembly complex
Type: complex
Organism: Homo sapiens
Identifier: SIGNOR-C642
Members: GLRX3, BOLA2

Curated causal relations that act on it:
BOLA2 (BolA-like protein 2) is a component of BOLA2-GLRX3 iron-sulfur cluster assembly complex (complex).
  Evidence (PMID 22309771): Herein, we provide biophysical and biochemical evidence that the two tandem Grx-like domains in human Glrx3 form similar [2Fe-2S]-bridged complexes with human BolA2.

GLRX3 (Glutaredoxin-3) is a component of BOLA2-GLRX3 iron-sulfur cluster assembly complex (complex).
  Evidence (PMID 22309771): Herein, we provide biophysical and biochemical evidence that the two tandem Grx-like domains in human Glrx3 form similar [2Fe-2S]-bridged complexes with human BolA2.